Candidate Homo sapiens genes, from OCR of the figure and alias matching: TOP2A, IL1B, NCOA3, CCND1, PRKCA, TGFB1, PTEN, PLAU, RXRA, GSTM1, PIK3CA, CDKN1A, CASP9, TP53, MMP9, RB1, MYC, TLR4, CASP3, CDH1, PCNA, MTHFR, PTGS2, EGFR, HMOX1, HRH2, MMP2, MTOR, BIRC5, YAP1, CTNNB1, SP1, CYCS, EGF, BCL2L1, HIF1A, MAPK8, CASP8, SOD2, ABCB1, BCL2, MAPK3, FOS, ERBB2, BAX, CDK2, SLC2A1, NFE2L2, VEGFA, GSK3B, ESR1, GSTP1, IGF1R, MAPK1, CCKBR, AKT1, GAST, HRAS, KRAS, JUN, ESR2
Candidate Mus musculus genes, from OCR of the figure and alias matching: Top2a, Il1b, Ncoa3, Ccnd1, Prkca, Tgfb1, Pten, Plau, Rxra, Gstm1, Pik3ca, Cdkn1a, Casp9, Mmp9, Rb1, Myc, Tlr4, Casp3, Cdh1, Pcna, Mthfr, Ptgs2, Egfr, Hmox1, Hrh2, Mmp2, Mtor, Birc5, Yap1, Ctnnb1, Sp1, Cycs, Egf, Bcl2l1, Hif1a, Mapk8, Casp8, Sod2, Bcl2, Mapk3, Fos, Erbb2, Bax, Cdk2, Slc2a1, Nfe2l2, Vegfa, Gsk3b, Esr1, Gstp1, Igf1r, Mapk1, Cckbr, Akt1, Gast, Hras, Kras, Jun, Esr2

Caption: Network of the target-biological process pathway. The orange circle represents the target of the compound acting on the disease, green square represents the co-associated pathway, and light blue hexagon represents the top 15 biological process-related terms.
Paper: Network Pharmacology Analysis of Huangqi Jianzhong Tang Targets in Gastric Cancer. Long Li, et al. Front Pharmacol. 2022;13:882147. PMC9024123, F4
Pathway figure: Network Pharmacology Analysis of Huangqi Jianzhong Tang Targets in Gastric Cancer
